Caption: Schematic diagram of the endocytic pathway and the role of retromer in sorting APP and SorL1. The SorL1 protein associates with APP. The cargo-selective retromer complex interacts with SorL1 to direct the APP-SorL1 complex into an endosome-to-Golgi retrieval pathway. Aberrant APP localization to late endosomal compartments increases processing to the neurotoxic Aβ peptide.
Paper: Identification of Alzheimer disease associated variants in genes that regulate retromer function. Badri N. Vardarajan, et al. Neurobiol Aging. ;33(9):2231.e15-2231.e30. PMC3391348, F1
Pathway figure: Schematic diagram of the endocytic pathway and the role of retromer in sorting APP and SorL1
